MNXR159744: NADH hydratase

Reaction: (R)-NADHX (MNXM1093417) = NADH (MNXM10) + H2O (WATER)
Not balanced or not checked.
Compounds:
- (R)-NADHX (MNXM1093417; biggM:nadhx__R)
- NADH (MNXM10; chebi:57945), C21H27N7O14P2, charge -2, SMILES NC(=O)C1=CN([C@@H]2O[C@H](COP(=O)([O-])OP(=O)([O-])OC[C@H]3O[C@@H](N4C=NC5=C4N=CN=C5N)[C@H](O)[C@@H]3O)[C@@H](O)[C@H]2O)C=CC1
- H2O (WATER; mnx:WATER), H2O, charge 0, SMILES [H]O[H]

The same reaction in each source database:
- BiGG NADHHR (NADH hydratase): (R)-NADHX = H2O H2O + Nicotinamide adenine dinucleotide - reduced
